Pathway: fatty acid beta-oxidation
Organism: Shewanella frigidimarina (strain NCIMB 400)

Class: Lipid metabolism

Member: 3-ketoacyl-CoA thiolase, gene fadA (Sfri_0012), UniProt Q08A40, EC 2.3.1.16
  an acyl-CoA + acetyl-CoA = a 3-oxoacyl-CoA + CoA [RHEA:21564]
  Location: Cytoplasm
  Function: Catalyzes the final step of fatty acid oxidation in which acetyl-CoA is released and the CoA ester of a fatty acid two carbons shorter is formed.
  Evidence for the pathway: by sequence model
Member: Fatty acid oxidation complex subunit alpha, gene fadB (Sfri_0013), UniProt Q08A39, EC 4.2.1.17, 5.1.2.3, 5.3.3.8, 1.1.1.35
  a (3S)-3-hydroxyacyl-CoA + NAD(+) = a 3-oxoacyl-CoA + NADH + H(+) [RHEA:22432]
  a (3S)-3-hydroxyacyl-CoA = a (2E)-enoyl-CoA + H2O [RHEA:16105]
  a 4-saturated-(3S)-3-hydroxyacyl-CoA = a (3E)-enoyl-CoA + H2O [RHEA:20724]
  (3S)-3-hydroxybutanoyl-CoA = (3R)-3-hydroxybutanoyl-CoA [RHEA:21760]
  a (3Z)-enoyl-CoA = a 4-saturated (2E)-enoyl-CoA [RHEA:45900]
  a (3E)-enoyl-CoA = a 4-saturated (2E)-enoyl-CoA [RHEA:45228]
  Evidence for the pathway: by sequence model
Member: 3-ketoacyl-CoA thiolase, gene fadI (Sfri_2677), UniProt Q07ZP7, EC 2.3.1.16
  an acyl-CoA + acetyl-CoA = a 3-oxoacyl-CoA + CoA [RHEA:21564]
  Location: Cytoplasm
  Function: Catalyzes the final step of fatty acid oxidation in which acetyl-CoA is released and the CoA ester of a fatty acid two carbons shorter is formed.
  Evidence for the pathway: by sequence model
Member: Fatty acid oxidation complex subunit alpha, gene fadJ (Sfri_2676), UniProt Q07ZP8, EC 4.2.1.17, 5.1.2.3, 1.1.1.35
  a (3S)-3-hydroxyacyl-CoA = a (2E)-enoyl-CoA + H2O [RHEA:16105]
  a 4-saturated-(3S)-3-hydroxyacyl-CoA = a (3E)-enoyl-CoA + H2O [RHEA:20724]
  a (3S)-3-hydroxyacyl-CoA + NAD(+) = a 3-oxoacyl-CoA + NADH + H(+) [RHEA:22432]
  (3S)-3-hydroxybutanoyl-CoA = (3R)-3-hydroxybutanoyl-CoA [RHEA:21760]
  Location: Cytoplasm
  Function: Catalyzes the formation of a hydroxyacyl-CoA by addition of water on enoyl-CoA. Also exhibits 3-hydroxyacyl-CoA epimerase and 3-hydroxyacyl-CoA dehydrogenase activities.
  Evidence for the pathway: by sequence model
